Curated model of A. baumannii AB5075 (BioModels MODEL2406250009): Glycine, serine and threonine metabolism
Organism: Acinetobacter baumannii AB5075
23 reactions and 30 genes.
The model assigns no subsystems; reactions are grouped by the KEGG pathway of their KEGG reaction, so a group may be only a fragment of its pathway.

- L-Aspartate + ATP <-> 4-Phospho-L-aspartate + ADP in the cytosol. Aspartate kinase (EC 2.7.2.4), encoded by ABUW_2749.
- L-Aspartate 4-semialdehyde + NADP+ + Phosphate <-> 4-Phospho-L-aspartate + H+ + NADPH in the cytosol. Aspartate-semialdehyde dehydrogenase (EC 1.2.1.11), encoded by ABUW_3451.
- Choline + NAD+ -> Betaine aldehyde + H+ + NADH in the cytosol. Choline dehydrogenase (EC 1.1.1.1, 1.1.1.-), encoded by ABUW_2972.
- Betaine aldehyde + H2O + NAD+ -> Glycine betaine + 2 H+ + NADH in the cytosol. Betaine-aldehyde dehydrogenase (EC 1.2.1.8), encoded by ABUW_2942 or ABUW_2496 or ABUW_2971.
- Betaine aldehyde + H2O + NADP+ -> Glycine betaine + 2 H+ + NADPH in the cytosol. Betaine-aldehyde dehydrogenase (EC 1.2.1.8), encoded by ABUW_2496 or ABUW_2971.
- H+ + Hydroxypyruvate + NADH -> (R)-Glycerate + NAD+ in the cytosol. Hydroxypyruvate reductase (NADH) (EC 1.1.1.81, 1.1.1.26, 1.1.1.29), encoded by ABUW_1449.
- ATP + (R)-Glycerate -> 3-Phospho-D-glycerate + ADP + H+ in the cytosol. Glycerate kinase (EC 2.7.1.31), encoded by ABUW_0943.
- 3-Phospho-D-glycerate + NAD+ -> 3-Phosphohydroxypyruvate + H+ + NADH in the cytosol. Phosphoglycerate dehydrogenase (EC 1.1.1.95), encoded by ABUW_0331.
- 3-Phosphohydroxypyruvate + L-Glutamate -> 2-Oxoglutarate + O-Phospho-L-serine in the cytosol. Phosphoserine transaminase (EC 2.6.1.52), encoded by ABUW_0969.
- H2O + O-Phospho-L-serine -> Phosphate + L-Serine in the cytosol. Phosphoserine phosphatase (EC 3.1.3.3), encoded by ABUW_1750 or ABUW_0097 or ABUW_1055 or ABUW_3466.
- L-Serine + 5,6,7,8-Tetrahydrofolate <-> Glycine + H2O + 5,10-Methylenetetrahydrofolate in the cytosol. Glycine hydroxymethyltransferase, reversible (EC 2.1.2.1), encoded by ABUW_1333.
- Glycine + H+ + Lipoylprotein -> CO2 + S Aminomethyldihydrolipoylprotein in the cytosol. Glycine-cleavage complex (EC 1.4.4.2), encoded by ABUW_2283.
- 5,6,7,8-Tetrahydrofolate + S Aminomethyldihydrolipoylprotein -> 5,10-Methylenetetrahydrofolate + Ammonium + Dihydrolipolprotein in the cytosol. Glycine cleavage complex (EC 2.1.2.10), encoded by ABUW_2283.
- NAD+ + Dihydrolipolprotein -> H+ + NADH + Lipoylprotein in the cytosol. Glycine-cleavage complex (EC 1.8.1.4), encoded by ABUW_0513 or ABUW_2283.
- Acetyl-CoA + Glycine <-> L-2-Amino-3-oxobutanoate + CoA in the cytosol. Glycine C-acetyltransferase (EC 2.3.1.37, 2.3.1.29), encoded by ABUW_3119.
- Glycine + H2O + O2 -> Glyoxylate + Hydrogen peroxide + Ammonium in the cytosol. Glycine oxidase (EC 1.4.3.19, 1.4.3.3), encoded by ABUW_3023.
- C'-(3-Indolyl)-glycerol 3-phosphate + L-Serine -> Glyceraldehyde 3-phosphate + H2O + L-Tryptophan in the cytosol. Tryptophan synthase (indoleglycerol phosphate) (EC 4.2.1.20), encoded by ABUW_2138 or ABUW_0617 or ABUW_0622 or (ABUW_0617 and ABUW_0622).
- D-Glycerate 2-phosphate <-> 3-Phospho-D-glycerate in the cytosol. Phosphoglycerate mutase (EC 5.4.2.12, 5.4.2.1, 5.4.2.11), encoded by ABUW_2095 or ABUW_3643.
- H+ + Hydroxypyruvate + NADPH -> (R)-Glycerate + NADP+ in the cytosol. Hydroxypyruvate reductase (NADPH) (EC 1.1.1.81, 1.1.1.-, 1.1.1.79), encoded by ABUW_1449.
- L-Homoserine + NADP+ <-> L-Aspartate 4-semialdehyde + H+ + NADPH in the cytosol. Homoserine dehydrogenase (NADPH) (EC 1.1.1.3), encoded by ABUW_2120.
- ATP + L-Homoserine -> ADP + H+ + O-Phospho-L-homoserine in the cytosol. Homoserine kinase (EC 2.7.1.39), encoded by ABUW_0241.
- H2O + O-Phospho-L-homoserine -> Phosphate + L-Threonine in the cytosol. Threonine synthase (EC 4.2.3.1), encoded by ABUW_3637.
- L-Threonine -> 2-Oxobutanoate + Ammonium in the cytosol. L-threonine dehydrogenase (EC 4.3.1.19, 1.1.1.103), encoded by ABUW_1166 or ABUW_0706 or ABUW_1806.

Genes: ABUW_3451, ABUW_2749, ABUW_2942, ABUW_2496, ABUW_2971, ABUW_2972, ABUW_2283, ABUW_0513, ABUW_1333, ABUW_3119, ABUW_0943, ABUW_3023, ABUW_1449, ABUW_2120, ABUW_0241, ABUW_0331, ABUW_2095, ABUW_3643, ABUW_0969, ABUW_1750, ABUW_0097, ABUW_1055, ABUW_3466, ABUW_1166, ABUW_0706, ABUW_1806, ABUW_3637, ABUW_2138, ABUW_0617, ABUW_0622